Target: SMAD2+SMAD4
Organism: Homo sapiens
Identifier: complex of Q13485_Q15796

Regulation collected from pathway and interaction resources:
1. SKI (Ski oncogene) inhibits SMAD2+SMAD4 [SIGNOR; PMID 12793438]
2. SKIL (Ski-like protein) inhibits SMAD2+SMAD4 [SIGNOR; PMID 12793438]

Intercellular roles and location: intracellular